EC 3.4.24.57: O-sialoglycoprotein endopeptidase (BRENDA)
Reaction: Hydrolysis of O-sialoglycoproteins; cleaves -Arg31-/-Asp- bond in glycophorin A. Does not cleave unglycosylated proteins, desialylated glycoproteins or glycoproteins that are only N-glycosylated
Class: Hydrolases > Acting on peptide bonds (peptidases) > Metalloendopeptidases
Synonyms: Gcp, Glycophorin A proteinase, Glycoprotease, Glycoproteinase, O-sialoglycoprotein endopeptidase, OSE, OSGE, PG0778, PG1724, Proteinase, glyco-, Sialoglycoprotease, Sialoglycoproteinase

Protein:
- Mannheimia haemolytica, Mannheimia haemolytica A1, Staphylococcus aureus, Porphyromonas gingivalis, Homo sapiens [Sutherland 1992, Mellors 1995, Abdullah 1990, Tabatabai 1995, Zheng 2005, Ravanat 2010, Aruni 2011, van der Wal 2010]
- A1; Mannheimia haemolytica, Mannheimia haemolytica A1 [Abdullah 1991, Lee 1994, Steiniger 1992]
- CD43 knockout and CD43 wild type mice, on the C57BL/6 background; Mus musculus [Berger 2006]
- gene gcp; Staphylococcus aureus [Zheng 2007]
- serotype A13, A14 and A16, not: serotype A11 and all recognized T biotypes; A1; Mannheimia haemolytica [Lee 1994]

Natural substrates and products:
- Gcp is required for growth and is essential for bacteria, the essential Gcp is involved in the modification of substrates of murein hydrolases as well as in the regulation of expression and/or activity of some murein hydrolases, which, in turn, may play important roles in bacterial viability, Gcp may function independently from several key autolysins, e.g. Atl, LytM, and LytN, and regulators, e.g. ArlRS, Mgr/Rat, and CidA, overview; Staphylococcus aureus [Zheng 2007]
- increases alpha-CD3-induced Ca2+ responses in CD4+ T cells, and enhances cytokine production by CD4+ T cells, of both young and old mice, treatment with OSGE can enhance the expression of early activation markers in both WT and CD43 KO mice, overview; Mus musculus [Berger 2006]
- the enzyme is immunogenic and may have a role in inducing a protective immune response against the pathogen Pasteurella haemolytica; Mannheimia haemolytica, Mannheimia haemolytica A1 [Abdullah 1991]
- the enzyme is required for staphylococcal growth in the culture; Staphylococcus aureus [Zheng 2005]
- surface CD43 + H2O -> ? (OSGE improves T-cell function even in mice lacking CD43, showing that other glycoproteins must contribute to the OSGE effect on function, overview); Mus musculus [Berger 2006]

Substrates and products:
- removal of GPIbalpha N-terminal domain from human or mouse platelet GPIb-V-IX complex, overview; Mannheimia haemolytica [Ravanat 2010]
- the enzyme removes the ligand for P-selectin from the surface of the myeloid cells, HL-60 cells and human neutrophils; Mannheimia haemolytica, Mannheimia haemolytica A1 [Steiniger 1992]
- CD43 + H2O -> ? (a O-linked glycoprotein on T-cell surface); Mus musculus [Berger 2006]
- Cell-surface O-sialoglycoproteins + H2O -> ? (CD34, CD43 (leukosialin), CD44 (hyaluronic acid receptor) and CD45 (leukocyte common Ag)); Mannheimia haemolytica [Sutherland 1992]
- Cell-surface O-sialoglycoproteins + H2O -> ? (no activity with glycoproteins which contain N-linked glycans but no O-sialo-glycans, leukocyte integrins, transferrin receptor, HLA class I and 8A3 Ag); Mannheimia haemolytica [Sutherland 1992]
- Cell-surface O-sialoglycoproteins + H2O CD34, CD43 (leukosialin), CD44 (hyaluronic acid receptor) and CD45 (leukocyte common Ag); products: (not stated); Mannheimia haemolytica, Mannheimia haemolytica A1 [Mellors 1995]
- Cell-surface O-sialoglycoproteins + H2O no activity with glycoproteins which contain N-linked glycans but no O-sialo-glycans, leukocyte integrins, transferrin receptor, HLA class I and 8A3 Ag; products: (not stated); Mannheimia haemolytica, Mannheimia haemolytica A1 [Mellors 1995]
- Fetuin + H2O -> N-terminal fragment of MW 45000 + a 20000 MW fragment at Val50 + C-terminal fragment at Val273 + C-terminal fragment at His287; Mannheimia haemolytica [Tabatabai 1995]
- Glycophorin A + H2O -> (not stated); Mannheimia haemolytica, Mannheimia haemolytica A1 [Mellors 1995, Abdullah 1990]
- Glycophorin A + H2O -> ?; Mannheimia haemolytica, Mannheimia haemolytica A1 [Abdullah 1991, Sutherland 1992, Tabatabai 1995, Lee 1994, Steiniger 1992]
- glycoprotein Ibalpha + H2O -> ? (extracellular GPIbalpha is removed by O-sialoglycoprotein endopeptidase treatment); Homo sapiens [van der Wal 2010]
- not: furylacryloyl-Gly-Leu amide; products: (not stated); Mannheimia haemolytica, Mannheimia haemolytica A1 [Mellors 1995]

Metals and ions:
- Staphylococcus aureus becomes more sensitive to the Zn2+ ion under the downregulation of glycoprotease expression in vitro; Staphylococcus aureus [Zheng 2005]
- Zinc (metalloprotease); Mannheimia haemolytica [Abdullah 1991]

Activators (+):
- Gcp may function independently from several key autolysins, e.g. Atl, LytM, and LytN, and regulators, e.g. ArlRS, Mgr/Rat, and CidA, overview; Staphylococcus aureus [Zheng 2007]

Inhibitors (-):
- EDTA (Ki is about 50 mM); Mannheimia haemolytica [Abdullah 1991]
- high salt concentration irreversible, 0.3 M NaCl inactivates within a few h; Mannheimia haemolytica [Mellors 1995]
- not: phosphoramidon; Mannheimia haemolytica [Mellors 1995]

Ki:
- 50 mM for EDTA; Mannheimia haemolytica [Abdullah 1991]

Function:
- physiological function (GPIbalpha-clustering activates caspase-9 activation and phosphatidylserine surface expression. This is opposed by O-sialoglycoprotein endopeptidase treatment); Homo sapiens [van der Wal 2010]
- physiological function (sialidase and sialoglycoproteases modulate virulence in Porphyromonas gingivalis); Porphyromonas gingivalis [Aruni 2011]

Localisation:
- extracellular; Mannheimia haemolytica [Abdullah 1991]

Source tissue:
- blood platelet; Homo sapiens [van der Wal 2010]
- commercial preparation; Mannheimia haemolytica [Ravanat 2010]
- culture supernatant; Mannheimia haemolytica [Mellors 1995, Tabatabai 1995]
- T-lymphocyte (CD4+ T cell of both young and old mice); Mus musculus [Berger 2006]

Variants:
- construction of a spacp-regulated gcp expression strain and a TetR-regulated gcp antisense expression strain, the down-regulation of gcp expression can effectively inhibit Triton X-100-induced lysis, eliminate penicillin- and vancomycin-caused cell lysis, and dramatically increase tolerance to hydrolases, overview; Staphylococcus aureus [Zheng 2007]

Molecular weight:
- 35000 Pasteurella haemolytica, calculation from amino acid sequence; Mannheimia haemolytica [Mellors 1995]

Temperature optimum:
- 37 °C (assay at); Mannheimia haemolytica [Abdullah 1991, Ravanat 2010]

pH stability:
- 4.5 8 stable; Mannheimia haemolytica [Mellors 1995]

Stability:
- Dilute solutions lose activity at 0-4°C, or on repeated freezing and thawing; Mannheimia haemolytica [Mellors 1995]

Storage:
- 4°C or -12°C, stable for over 1 year; Mannheimia haemolytica [Mellors 1995]

Cloning:
- expression in Escherichia coli; Mannheimia haemolytica [Abdullah 1991]

Purification:
- partial; Mannheimia haemolytica [Mellors 1995]

Application:
- drug development (Gcp may be a target for developing antibacterial agents); Staphylococcus aureus [Zheng 2007]
- medicine (glycoprotease is a potential target for the development of antimicrobials against Staphylococcus aureus infection); Staphylococcus aureus [Zheng 2005]

Names used:
- Gcp; Staphylococcus aureus [Zheng 2007]
- Glycoprotease; Staphylococcus aureus [Zheng 2007]
- O-sialoglycoprotein endopeptidase; Homo sapiens [van der Wal 2010]
- OSE; Mannheimia haemolytica [Ravanat 2010]
- OSGE; Mus musculus [Berger 2006]
- PG0778; Porphyromonas gingivalis [Aruni 2011]
- PG1724; Porphyromonas gingivalis [Aruni 2011]
- Sialoglycoprotease; Porphyromonas gingivalis [Aruni 2011]

Organism:
- A1 [Mellors 1995]

Specific activity (µmol/min/mg):
- additional information; Mannheimia haemolytica [Mellors 1995]

pH Optimum:
- 7.4; Mannheimia haemolytica [Mellors 1995]

References:
[Abdullah 1991] Abdullah, K.M.; Lo, R.Y.C.; Mellors, A. Cloning, nucleotide sequence, and expression of the Pasteurella haemolytica A1 glycoprotease gene (1991), J. Bacteriol., 173, 5597-5603.
[Sutherland 1992] Sutherland, D.R.; Abdullah, K.M.; Cyopick, P.; Mellors, A. Cleavage of the cell-surface O-sialoglycoproteins CD34, CD43, CD44, and CD45 by a novel glycoprotease from Pasteurella haemolytica (1992), J. Immunol., 148, 1458-1464.
[Mellors 1995] Mellors, A.; Lo, Y.C. O-Sialoglycoprotease from Pasteurella haemolytica (1995), Methods Enzymol., 248, 728-740.
[Abdullah 1990] Abdullah, K.M.; Lo, R.Y.C.; Mellors, A. Distribution of glycoprotease activity and the glycoprotease gene among serotypes of Pasteurella haemolytica (1990), Biochem. Soc. Trans., 18, 901-903.
[Tabatabai 1995] Tabatabai, L.B. Fetuin is a substrate for Pasteurella haemolytica O-sialoglycoprotease (1995), Biochem. Biophys. Res. Commun., 212, 981-987.
[Lee 1994] Lee, C.W.; Lo, R.Y.C.; Shewen, P.E.; Mellors, A. The detection of the sialoglycoprotease gene and assay for sialoglycoprotease activity among isolates of Pasteurella haemolytica A1 strains, serotypes A13, A14, T15 and A16 (1994), FEMS Microbiol. Lett., 121, 199-206.
[Steiniger 1992] Steiniger, C.N.; Eddy, C.A.; Leimgruber, R.M.; Mellors, A.; Welpy, J.K. The glycoprotease of Pasteurella haemolytica A1 eliminates binding of myeloid cells to P-selectin but not to E-selectin (1992), Biochem. Biophys. Res. Commun., 188, 760-766.
[Zheng 2005] Zheng, L.; Yang, J.; Landwehr, C.; Fan, F.; Ji, Y. Identification of an essential glycoprotease in Staphylococcus aureus (2005), FEMS Microbiol. Lett., 245, 279-285.
[Berger 2006] Berger, S.B.; Sadighi Akha, A.A.; Miller, R.A.; Garcia, G.G. CD43-independent augmentation of mouse T-cell function by glycoprotein cleaving enzymes (2006), Immunology, 119, 178-186.
[Zheng 2007] Zheng, L.; Yu, C.; Bayles, K.; Lasa, I.; Ji, Y. Conditional mutation of an essential putative glycoprotease eliminates autolysis in Staphylococcus aureus (2007), J. Bacteriol., 189, 2734-2742.
[Ravanat 2010] Ravanat, C.; Strassel, C.; Hechler, B.; Schuhler, S.; Chicanne, G.; Payrastre, B.; Gachet, C.; Lanza, F. A central role of GPIb-IX in the procoagulant function of platelets which is independent of the 45 kDa GPIbalpha N-terminal extracellular domain (2010), Blood, 116, 1157-1164.
[Aruni 2011] Aruni, W.; Vanterpool, E.; Osbourne, D.; Roy, F.; Muthiah, A.; Dou, Y.; Fletcher, H.M. Sialidase and sialoglycoproteases can modulate virulence in Porphyromonas gingivalis (2011), Infect. Immun., 79, 2779-2791.
[van der Wal 2010] van der Wal, D.E.; DU, V.X.; Lo, K.S.; Rasmussen, J.T.; Verhoef, S.; Akkerman, J.W. Platelet apoptosis by cold-induced glycoprotein Ibalpha clustering (2010), J. Thromb. Haemost., 8, 2554-2562.